6,7-dimethyl-8-ribityllumazine synthase (gene RIBH, UniProt Q8E0I2, HMDBP13884); also called DMRL synthase, LS, Lumazine synthase

Organism: Streptococcus agalactiae 2603V/R
EC: 2.5.1.78
Specific function: Catalyzes the formation of 6,7-dimethyl-8-ribityllumazine by condensation of 5-amino-6-(D-ribitylamino)uracil with 3,4-dihydroxy-2-butanone 4-phosphate. This is the penultimate step in the biosynthesis of riboflavin.
Domains: DMRL_synthase (PF00885)

Associated metabolites
Lumazine

Pathways
Biosynthesis of cofactors (map01240); Biosynthesis of secondary metabolites (map01110); riboflavin biosynthesis; Riboflavin metabolism (map00740)

Gene Ontology
Biological process: riboflavin biosynthetic process
Cellular component: riboflavin synthase complex
Molecular function: 6,7-dimethyl-8-ribityllumazine synthase activity

References
PMID 12200547